Ortholog: 6-phospho-3-hexuloisomerase
KEGG ortholog K08094
Symbol: hxlB
EC: 5.3.1.27

Reactions catalysed:
D-arabino-Hex-3-ulose 6-phosphate <=> D-Fructose 6-phosphate (R05339)
D-arabino-Hex-3-ulose 6-phosphate <=> beta-D-Fructose 6-phosphate (R09780)

Pathways:
Pentose phosphate pathway (map00030)
Methane metabolism (map00680)
Metabolic pathways (map01100)
Microbial metabolism in diverse environments (map01120)
Carbon metabolism (map01200)
Biosynthesis of amino acids (map01230)

Modules:
Formaldehyde assimilation, ribulose monophosphate pathway (M00345)
Pentose phosphate pathway, archaea, fructose-6P => ribose-5P (M00580)

Functional classification:
Enzymes > 5. Isomerases > 5.3  Intramolecular oxidoreductases > 5.3.1  Interconverting aldoses and ketoses, and related compounds > 5.3.1.27  6-phospho-3-hexuloisomerase

Genes in model organisms:
Bacillus subtilis subsp. subtilis 168: hxlB

Cross-references:
COG: COG0794
GO: 0043800

References:
Yasueda H et al. Bacillus subtilis yckG and yckF encode two key enzymes of the ribulose monophosphate pathway used by methylotrophs, and yckH is required for their expression. J Bacteriol 181:7154-60 (1999) doi:10.1128/JB.181.23.7154-7160.1999
Martinez-Cruz LA et al. Crystal structure of MJ1247 protein from M. jannaschii at 2.0 A resolution infers a molecular function of 3-hexulose-6-phosphate isomerase. Structure 10:195-204 (2002) doi:10.1016/S0969-2126(02)00701-3
